Pathway figure: Proposed feedback loop mediated by hydrogen peroxide (H2O2)
Paper: Chemotactic signaling in mesenchymal cells compared to amoeboid cells. Alexander V. Vorotnikov, et al. Genes Dis. 2014 Dec;1(2):162-173. PMC6150068, F2
Text mining of the figure suggests these Homo sapiens genes: ACTC1, PIK3R3, PIK3CA, ACTA2, ACTA1, ACTB, ACTG2, PIK3CB, RAC1, PIK3CG, PIK3R4, PTEN, PIK3R5, ACTG1, RHOG, RAC2, PIK3R6, PIK3CD, RAC3

Caption: Proposed feedback loop mediated by hydrogen peroxide (H2O2). Shown is the fragment of PDGF signaling that is mediated by PI3-kinase and PTEN and leads to PIP3 production. In addition to conventional chemotactic pathway to Rac GTPase and actin dynamics, PIP3 activates NOX assembly on the plasma membrane both directly and via Rac. NOX produces a superoxide anion radical, which is further converted to H2O2 as the final metabolite. H2O2 mediates potential feedback loops to the PDGF receptor, PTEN and cytoskeletal proteins, leading to maintained PDGF signaling and sustained migration. See the text for details.
